L-1-Lysophosphatidylethanolamine (cpd03557) in ModelSEED biochemistry

formula C6H13NO7PR, charge 0, mass 242.0; SMILES *C(=O)O[C@H](CO)COP(=O)([O-])OCC[NH3+]

Synonyms: 2-Acyl-sn-glycero-3-phosphoethanolamine; 2-acyl-sn-glycero-3-phosphoethanolamine; 2-acyl-lysophosphatidylethanolamine zwitterion; O-(2-Acyl-sn-glycero-3-phospho)-ethanolamine; a 2-acyl-sn-glycero-3-phosphoethanolamine; lyso PE

KEGG C05973; MetaCyc 2-Acyl-glycero-3-phosphoethanolamine; ChEBI 65213

Formed in:
- H2O + Phosphatidylethanolamine <=> Carboxylic acid + L-1-Lysophosphatidylethanolamine (rxn06089, EC 3.1.1.32)
- H2O + Phosphatidylethanolamine <=> L-1-Lysophosphatidylethanolamine + Fatty acid (rxn39321)
- H2O + 1-hexadecanoyl-2-acyl-sn-glycero-3-phosphoethanolamine <=> H+ + Palmitate + L-1-Lysophosphatidylethanolamine (rxn51209)
- H2O + a 1,2-diacyl-sn-glycero-3-phosphoethanolamine <=> Carboxylic acid + L-1-Lysophosphatidylethanolamine (rxn51910)
- N-(acetyl)-sphing-4-enine + a 1,2-diacyl-sn-glycero-3-phosphoethanolamine <=> L-1-Lysophosphatidylethanolamine + 1-O-acyl-N-(acetyl)-sphing-4-enine (rxn51937)
Consumed in:
- H2O + L-1-Lysophosphatidylethanolamine <=> Carboxylic acid + Glycerophosphoethanolamine (rxn02450, EC 3.1.1.5)
- L-1-Lysophosphatidylethanolamine + Acyl-[acyl-carrier protein] <=> Phosphatidylethanolamine + ACP (rxn06803, EC 2.3.1.40)
- H2O + L-1-Lysophosphatidylethanolamine <=> Glycerophosphoethanolamine + Fatty acid (rxn39399)
- L-1-Lysophosphatidylethanolamine + Long-Chain-Acyl-ACPs <=> ACP + a 1,2-diacyl-sn-glycero-3-phosphoethanolamine (rxn48609)
- strcoa + L-1-Lysophosphatidylethanolamine <=> CoA + 1-octadecanoyl-2-acyl-sn-glycero-3-phosphoethanolamine (rxn56952)
- Palmitoyl-CoA + L-1-Lysophosphatidylethanolamine <=> CoA + 1-hexadecanoyl-2-acyl-sn-glycero-3-phosphoethanolamine (rxn56955)
- L-1-Lysophosphatidylethanolamine + C26-CoA <=> CoA + a 1,2-diacyl-sn-glycero-3-phosphoethanolamine (rxn56956)